LPS lipid A biosynthesis in Brucella suis biovar 1 (strain 1330)

Class: Bacterial outer membrane biogenesis

Member: Bifunctional protein GlmU, gene glmU (BRA0583), UniProt Q8FW78, EC 2.7.7.23, 2.3.1.157
  alpha-D-glucosamine 1-phosphate + acetyl-CoA = N-acetyl-alpha-D-glucosamine 1-phosphate + CoA + H(+) [RHEA:13725]
  N-acetyl-alpha-D-glucosamine 1-phosphate + UTP + H(+) = UDP-N-acetyl-alpha-D-glucosamine + diphosphate [RHEA:13509]
  Cofactors: Mg(2+)
  Location: Cytoplasm
  Evidence for the pathway: by sequence model
Member: UDP-3-O-acylglucosamine N-acyltransferase, gene lpxD (BR1153), UniProt P0A3P5, EC 2.3.1.191
  a UDP-3-O-[(3R)-3-hydroxyacyl]-alpha-D-glucosamine + a (3R)-hydroxyacyl-[ACP] = a UDP-2-N,3-O-bis[(3R)-3-hydroxyacyl]-alpha-D-glucosamine + holo-[ACP] + H(+) [RHEA:53836]
  Evidence for the pathway: by sequence model
